Type: synthetic organic

Targets:
1. indoleamine 2,3-dioxygenase 1 [IDO1] (inhibitor, inhibition; pKi 4.9; human; PMID 15711557)
2. receptor interacting serine/threonine kinase 1 [RIPK1] (inhibitor, inhibition; pIC50 6.3; human; PMID 18408713)

Ligand: necrostatin-1